Prss32 (MGI:MGI:1917064)
Organism: Mus musculus
Type: Gene Ontology causal activity model

Annotated activities:
- Prss32 acts causally upstream of or within proteolysis [PMID 14583634]
- Prss32 has serine-type peptidase activity [PMID 14583634]
Other statements:
- Prss32 (located in membrane) [PMID 14583634]
- Prss32 (located in plasma membrane) [PMID 16143303]